Caption: Mechanism of action of hawthorn in the protection against cardiovascular disease. (1). Alcoholic extract of Crataegus oxyacantha (AEC) pretreatment maintained mitochondrial antioxidant status and prevented mitochondrial lipid per-oxidative damage and decrease in Krebs cycle enzymes induced by isoproterenol in rat heart.; AEC can act on myocardial tissue to reduce iNOS expression and downregulate COX-2 to exert anti-inflammatory effects. (2). Hawthorn extract WS1442 increases contractility and increases positive muscle strength by inhibiting the Na+/K+-ATPase pump; WS1442 acts at the serine 1177 site to phosphorylate eNOS and increase NO-mediated vasodilatation; WS1442 effectively protects the vascular endothelium by inhibiting the Ca/PKC/Rho A pathway and activating the cAMP/Epaci/Rap1 pathway. (3). Hawthorn flavonoids exert hypolipidemic effects by acting on the PPARγ pathway to increase LDL expression in blood vessels. (4). High doses of hawthorn ginsenoside can cause significant reductions in heart rate (HR) and mean arterial pressure (MAP), and induce sinus node.
Paper: Food Applications and Potential Health Benefits of Hawthorn. Juan Zhang, et al. Foods. 2022 Sep;11(18):2861. PMC9498108, F3
Pathway figure: Food Applications and Potential Health Benefits of Hawthorn
